MNXR182844: Transport of 5, 6-Dihydrouracil, Diffusion

Reaction: 5,6-dihydrouracil [side 1] = 5,6-dihydrouracil [side 2]
Mass and charge balanced. Transport between compartments.
Compounds:
- 5,6-dihydrouracil (MNXM506; chebi:15901), C4H6N2O2, charge 0, SMILES O=C1CCNC(=O)N1

The same reaction in each source database:
- BiGG 56DURAtd (Transport of 5, 6-Dihydrouracil, Diffusion): 5,6-dihydrouracil [extracellular] = 5,6-dihydrouracil [cytosol]
- BiGG EX_56dura_e (Exchange of 5, 6-Dihydrouracil): 5,6-dihydrouracil [model boundary] = 5,6-dihydrouracil [extracellular]
- ModelSEED rxn39244 (Hydrouracil Transport; HU Trns): Hydrouracil [inside] = Hydrouracil [outside]
- VMH 56DURAtd: 5,6-dihydrouracil [cytosol] => 5,6-dihydrouracil [extracellular]
